Compound: Trihexyphenidyl
KEGG compound C07171

[Properties]
  Formula: C20H31NO
  Exact mass: 301.2406
  Mol weight: 301.47

[Comment]
  Same as: D08638

[Cross-references]
  CAS: 144-11-6
  PubChem: 9380
  ChEBI: 9720
  NIKKAJI: J5.826B
